EC 3.4.11.18: methionyl aminopeptidase

Other names: methionine aminopeptidase; peptidase M
Class: Hydrolases (EC 3.-.-.-) > Acting on peptide bonds (peptidases) (EC 3.4.-.-) > Aminopeptidases (EC 3.4.11.-)
Reaction catalysed:
- Release of N-terminal amino acids, preferentially methionine, from peptides and arylamides
Comments:
- This membrane-bound enzyme, which is present in both prokaryotes and eukaryotes, releases the initiator methionine from nascent peptides.
- The activity is dependent on the identity of the second, third and fourth amino acid residues of the target protein, but in general the enzyme acts only when the penultimate residue is small and uncharged (e.g. Gly, Ala, Cys, Ser, Thr, and Val).
- Belongs to peptidase family M24A.
Cofactors recorded on its proteins: Zn(2+) (177), Co(2+) (176), Mn(2+) (176), Fe(2+) (176), Na(+) (1), Ni(2+) (1)

Swiss-Prot proteins (178 in 131 organisms):
- Ajellomyces capsulatus (strain G186AR / H82 / ATCC MYA-2454 / RMSCC 2432) (Darling's disease fungus) (Histoplasma capsulatum): HCBG_02311 (C0NIQ4), HCBG_08078 (C0NX86)
- Ajellomyces capsulatus (strain H143) (Darling's disease fungus) (Histoplasma capsulatum): HCDG_06216 (C6HI66)
- Ajellomyces dermatitidis (strain ER-3 / ATCC MYA-2586) (Blastomyces dermatitidis): BDCG_02379 (C5GCN0), BDCG_05228 (C5GLJ6)
- Aquifex aeolicus (strain VF5): map (O66489)
- Arabidopsis thaliana (Mouse-ear cress): MAP1A (Q9SLN5), MAP1B (Q9FV52), MAP1C (Q9FV51), MAP1D (Q9FV50), MAP2A (Q9FV49), MAP2B (Q56Y85)
- Archaeoglobus fulgidus (strain ATCC 49558 / DSM 4304 / JCM 9628 / NBRC 100126 / VC-16): map (O28438)
- Arthroderma otae (strain ATCC MYA-4605 / CBS 113480) (Microsporum canis): MCYG_01113 (C5FEJ1), MCYG_01318 (C5FF46)
- Aspergillus clavatus (strain ATCC 1007 / CBS 513.65 / DSM 816 / NCTC 3887 / NRRL 1 / QM 1276 / 107): ACLA_062640 (A1CCP2), ACLA_046220 (A1CH02)
- Aspergillus fischeri (strain ATCC 1020 / DSM 3700 / CBS 544.65 / FGSC A1164 / JCM 1740 / NRRL 181 / WB 181) (Neosartorya fischeri): NFIA_109310 (A1CXT5), NFIA_034070 (A1CYM1), NFIA_093940 (A1DA84)
- Aspergillus flavus (strain ATCC 200026 / FGSC A1120 / IAM 13836 / NRRL 3357 / JCM 12722 / SRRC 167): AFLA_113020 (B8NA06), AFLA_092260 (B8NLL0)
- Aspergillus fumigatus (strain ATCC MYA-4609 / CBS 101355 / FGSC A1100 / Af293) (Neosartorya fumigata): af410 (Q4WAY7), AFUA_2G01750 (Q4WII3), AFUA_4G06930 (Q4WNT9)
- Aspergillus fumigatus (strain CBS 144.89 / FGSC A1163 / CEA10) (Neosartorya fumigata): AFUB_018820 (B0XTJ7), AFUB_064000 (B0Y5N4), AFUB_086160 (B0YAX5)
- Aspergillus nidulans (strain FGSC A4 / ATCC 38163 / CBS 112.46 / NRRL 194 / M139) (Emericella nidulans): AN4404 (Q5B4X6), AN0369 (Q5BGG1)
- Aspergillus niger (strain ATCC MYA-4892 / CBS 513.88 / FGSC A1513): An01g11360 (A2QAF9), An04g01330 (A2QHX0)
- Aspergillus oryzae (strain ATCC 42149 / RIB 40) (Yellow koji mold): AO090120000238 (Q2U6H2)
- Aspergillus terreus (strain NIH 2624 / FGSC A1156): ATEG_10146 (Q0C838), ATEG_05540 (Q0CL94)
- Bacillus subtilis (strain 168): map (P19994), mapB (O34484)
- Blastomyces gilchristii (strain SLH14081) (Blastomyces dermatitidis): BDBG_06837 (C5JW60), BDBG_07768 (C5JYZ5)
- Borreliella burgdorferi (strain ATCC 35210 / DSM 4680 / CIP 102532 / B31) (Borrelia burgdorferi): map (O51132)
- Bos taurus (Bovine): METAP1 (A6QLA4), METAP2 (Q3ZC89)
- Botrytis cinerea (strain B05.10) (Noble rot fungus) (Botryotinia fuckeliana): BC1G_04189 (A6RTU0)
- Buchnera aphidicola subsp. Acyrthosiphon pisum (strain APS) (Acyrthosiphon pisum symbiotic bacterium): map (P57324)
- Buchnera aphidicola subsp. Baizongia pistaciae (strain Bp): map (Q89AP3)
- Buchnera aphidicola subsp. Schizaphis graminum (strain Sg): map (Q8K9T1)
- Caenorhabditis elegans: map-2 (H1UBK1)
- Candida albicans (strain SC5314 / ATCC MYA-2876) (Yeast): MAP2 (Q59LF9)
- Candida albicans (strain WO-1) (Yeast): MAP2 (C4YSA9)
- Candida dubliniensis (strain CD36 / ATCC MYA-646 / CBS 7987 / NCPF 3949 / NRRL Y-17841) (Yeast): MAP2 (B9WJA2)
- Candida tropicalis (strain ATCC MYA-3404 / T1) (Yeast): MAP2 (C5M8M4)
- Chaetomium globosum (strain ATCC 6205 / CBS 148.51 / DSM 1962 / NBRC 6347 / NRRL 1970) (Soil fungus): CHGG_09057 (Q2GSJ7), CHGG_07046 (Q2GYA8)
- Chlamydia muridarum (strain MoPn / Nigg): map (Q9PL68)
- Chlamydia pneumoniae (Chlamydophila pneumoniae): map (Q9Z6Q0)
- Chlamydia trachomatis serovar D (strain ATCC VR-885 / DSM 19411 / UW-3/Cx): map (O84859)
- Clavispora lusitaniae (strain ATCC 42720) (Yeast) (Candida lusitaniae): MAP2 (C4Y1F8)
- Clostridium acetobutylicum (strain ATCC 824 / DSM 792 / JCM 1419 / IAM 19013 / LMG 5710 / NBRC 13948 / NRRL B-527 / VKM B-1787 / 2291 / W): map (P69000)
- Clostridium perfringens (strain 13 / Type A): map (P50614)
- Coccidioides posadasii (strain C735) (Valley fever fungus): CPC735_002850 (C5P8Q4)
- Colletotrichum graminicola (strain M1.001 / M2 / FGSC 10212) (Maize anthracnose fungus) (Glomerella graminicola): GLRG_04136 (E3QDQ4), GLRG_10223 (E3QW41)
- Danio rerio (Zebrafish) (Brachydanio rerio): metap1 (Q4QRK0), metap1d (Q4VBS4)
- Debaryomyces hansenii (strain ATCC 36239 / CBS 767 / BCRC 21394 / JCM 1990 / NBRC 0083 / IGC 2968) (Yeast) (Torulaspora hansenii): MAP2 (Q6BVB8)
- Dictyostelium discoideum (Social amoeba): metap1 (Q54WU3), metap1d (Q54VU7), metap2 (Q55C21)
- Encephalitozoon cuniculi (strain GB-M1) (Microsporidian parasite): MAP2 (Q8SR45)
- Encephalitozoon hellem (strain ATCC 50504) (Microsporidian parasite): MAP2 (Q6XMH6)
- Encephalitozoon intestinalis (strain ATCC 50506) (Microsporidian parasite) (Septata intestinalis): MAP2 (Q6XMH7)
- Escherichia coli (strain K12): map (P0AE18)
- Escherichia coli O157:H7: map (P0AE20)
- Escherichia coli O6:H1 (strain CFT073 / ATCC 700928 / UPEC): map (P0AE19)
- Fusarium vanettenii (strain ATCC MYA-4622 / CBS 123669 / FGSC 9596 / NRRL 45880 / 77-13-4) (Fusarium solani subsp. pisi): NECHADRAFT_61369 (C7YS77), NECHADRAFT_93045 (C7Z7V7)
- Gallus gallus (Chicken): METAP1 (Q5ZIM5)
- Geobacillus stearothermophilus (Bacillus stearothermophilus): map (P28617)
- Haemophilus influenzae (strain ATCC 51907 / DSM 11121 / KW20 / Rd): map (P44421)
- Halalkalibacterium halodurans (strain ATCC BAA-125 / DSM 18197 / FERM 7344 / JCM 9153 / C-125) (Bacillus halodurans): map (Q9Z9J4)
- Helicobacter pylori (strain ATCC 700392 / 26695) (Campylobacter pylori): map (P56102)
- Helicobacter pylori (strain J99 / ATCC 700824) (Campylobacter pylori J99): map (Q9ZJT0)
- Histoplasma mississippiense (Darling's disease fungus): HCAG_08694 (A6RGC8)
- Homo sapiens (Human): METAP1 (P53582), METAP1D (Q6UB28), METAP2 (P50579), RNPEPL1 (Q9HAU8)
- Klebsiella oxytoca: map (P41392)
- Kluyveromyces lactis (strain ATCC 8585 / CBS 2359 / DSM 70799 / NBRC 1267 / NRRL Y-1140 / WM37) (Yeast) (Candida sphaerica): MAP2 (Q6CP80)
- Komagataella phaffii (strain GS115 / ATCC 20864) (Yeast) (Pichia pastoris): MAP2 (C4R2P3)
- Laccaria bicolor (strain S238N-H82 / ATCC MYA-4686) (Bicoloured deceiver) (Laccaria laccata var. bicolor): LACBIDRAFT_242662 (B0CRL4)
- Lachancea thermotolerans (strain ATCC 56472 / CBS 6340 / NRRL Y-8284) (Yeast) (Kluyveromyces thermotolerans): MAP2 (C5DE35)
- Leptosphaeria maculans (strain JN3 / isolate v23.1.3 / race Av1-4-5-6-7-8) (Blackleg fungus) (Phoma lingam): Lema_P106830 (E4ZYY3), Lema_P046670 (E5R4J3)
- Lodderomyces elongisporus (strain ATCC 11503 / CBS 2605 / JCM 1781 / NBRC 1676 / NRRL YB-4239) (Yeast) (Saccharomyces elongisporus): MAP2 (A5E5I9)
- Malassezia globosa (strain ATCC MYA-4612 / CBS 7966) (Dandruff-associated fungus): MGL_3955 (A8QBZ2)
- Methanocaldococcus jannaschii (strain ATCC 43067 / DSM 2661 / JAL-1 / JCM 10045 / NBRC 100440) (Methanococcus jannaschii): map (Q58725)
- Methanothermobacter thermautotrophicus (strain ATCC 29096 / DSM 1053 / JCM 10044 / NBRC 100330 / Delta H) (Methanobacterium thermoautotrophicum): map (O27355)
- Methanothermus fervidus: map (P22624)
- Meyerozyma guilliermondii (strain ATCC 6260 / CBS 566 / DSM 6381 / JCM 1539 / NBRC 10279 / NRRL Y-324) (Yeast) (Candida guilliermondii): MAP2 (A5DR89)
- Mus musculus (Mouse): Metap1 (Q8BP48), Metap1d (Q9CPW9), Metap2 (O08663), Rnpepl1 (G5E872)
- Mycobacterium bovis (strain ATCC BAA-935 / AF2122/97): map (P0A5J3)
- Mycobacterium tuberculosis (strain ATCC 25618 / H37Rv): map-1 (P9WK21), map (P9WK19)
- Mycobacterium tuberculosis (strain CDC 1551 / Oshkosh): map-1 (P9WK20), map (P9WK18)
- Mycoplasma capricolum subsp. capricolum (strain California kid / ATCC 27343 / NCTC 10154): map (Q59509)
- Mycoplasmoides gallisepticum (strain R(low / passage 15 / clone 2)) (Mycoplasma gallisepticum): map (O52353)
- Mycoplasmoides genitalium (strain ATCC 33530 / DSM 19775 / NCTC 10195 / G37) (Mycoplasma genitalium): map (P47418)
- Mycoplasmoides pneumoniae (strain ATCC 29342 / M129 / Subtype 1) (Mycoplasma pneumoniae): map (Q11132)
- Nannizzia gypsea (strain ATCC MYA-4604 / CBS 118893) (Arthroderma gypseum): MGYG_01664 (E5R278), MGYG_01859 (E5R3Z8)
- Neurospora crassa (strain ATCC 24698 / 74-OR23-1A / CBS 708.71 / DSM 1257 / FGSC 987): B7H23.090 (Q7S7L7)
- Paracoccidioides brasiliensis (strain Pb03): PABG_07533 (C0SIM8)
- Paracoccidioides brasiliensis (strain Pb18): PADG_08265 (C1GLM4)
- Paracoccidioides lutzii (strain ATCC MYA-826 / Pb01) (Paracoccidioides brasiliensis): PAAG_07566 (C1HAB2)
- Parastagonospora nodorum (strain SN15 / ATCC MYA-4574 / FGSC 10173) (Glume blotch fungus) (Phaeosphaeria nodorum): SNOG_04925 (Q0UTI9)
- Penicillium rubens (strain ATCC 28089 / DSM 1075 / NRRL 1951 / Wisconsin 54-1255) (Penicillium chrysogenum): Pc14g00010 (B6H5L5), Pc22g18010 (B6HTQ4)
- Plasmodium falciparum (isolate 3D7): METAP1b (Q8IJP2)
- Podospora anserina (strain S / ATCC MYA-4624 / DSM 980 / FGSC 10383) (Pleurage anserina): Pa_2_9800 (B2B738)
- Pongo abelii (Sumatran orangutan) (Pongo pygmaeus abelii): METAP1 (Q5RBF3)
- Puccinia graminis f. sp. tritici (strain CRL 75-36-700-3 / race SCCL) (Black stem rust fungus): PGTG_16374 (E3L3Q8)
- Pyrenophora teres f. teres (strain 0-1) (Barley net blotch fungus) (Drechslera teres f. teres): PTT_01272 (E3RCY7), PTT_01727 (E3RD74)
- Pyrenophora tritici-repentis (strain Pt-1C-BFP) (Wheat tan spot fungus) (Drechslera tritici-repentis): PTRG_01376 (B2VW14), PTRG_04371 (B2W1N6)
- Pyricularia oryzae (strain 70-15 / ATCC MYA-4617 / FGSC 8958) (Rice blast fungus) (Magnaporthe oryzae): MGG_00966 (A4RDI6)
- Pyrococcus abyssi (strain GE5 / Orsay): map (Q9UYT4)
- Pyrococcus furiosus (strain ATCC 43587 / DSM 3638 / JCM 8422 / Vc1): map (P56218)
- Pyrococcus horikoshii (strain ATCC 700860 / DSM 12428 / JCM 9974 / NBRC 100139 / OT-3): map (O58362)
- Rattus norvegicus (Rat): Metap2 (P38062)
- Rickettsia prowazekii (strain Madrid E): map (Q9ZCD3)
- Saccharolobus solfataricus (strain ATCC 35092 / DSM 1617 / JCM 11322 / P2) (Sulfolobus solfataricus): map (P95963)
- Saccharomyces cerevisiae (strain ATCC 204508 / S288c) (Baker's yeast): MAP1 (Q01662), MAP2 (P38174)
- Saccharomyces cerevisiae (strain AWRI1631) (Baker's yeast): MAP2 (B5VDQ0)
- Saccharomyces cerevisiae (strain JAY291) (Baker's yeast): MAP2 (C7GSF3)
- Saccharomyces cerevisiae (strain Lalvin EC1118 / Prise de mousse) (Baker's yeast): MAP2 (C8Z3V4)
- Saccharomyces cerevisiae (strain RM11-1a) (Baker's yeast): MAP2 (B3LNM2)
- Saccharomyces cerevisiae (strain YJM789) (Baker's yeast): MAP2 (A6ZKL2)
- Salmonella typhi: map (P0A1X7)
- Salmonella typhimurium (strain LT2 / SGSC1412 / ATCC 700720): map (P0A1X6)
- Schizophyllum commune (strain H4-8 / FGSC 9210) (Split gill fungus): SCHCODRAFT_64644 (D8PR70)
- Schizosaccharomyces pombe (strain 972 / ATCC 24843) (Fission yeast): fma1 (O59730), fma2 (O60085)
- Sclerotinia sclerotiorum (strain ATCC 18683 / 1980 / Ss-1) (White mold) (Whetzelinia sclerotiorum): SS1G_10653 (A7EZ86)
- Shigella flexneri: map (P0AE21)
- Sordaria macrospora (strain ATCC MYA-333 / DSM 997 / K(L3346) / K-hell): SMAC_05580 (D1ZEN1)
- Staphylococcus aureus (strain COL): map (Q5HEN6)
- Staphylococcus aureus (strain MRSA252): map (Q6GFG9)
- Staphylococcus aureus (strain MSSA476): map (Q6G846)
- Staphylococcus aureus (strain MW2): map (P0A079)
- Staphylococcus aureus (strain Mu3 / ATCC 700698): map (P0A080)
- Staphylococcus aureus (strain Mu50 / ATCC 700699): map (P0A078)
- Staphylococcus aureus (strain N315): map (P99121)
- Staphylococcus epidermidis (strain ATCC 12228 / FDA PCI 1200): map (Q8CRU9)
- Staphylococcus epidermidis (strain ATCC 35984 / DSM 28319 / BCRC 17069 / CCUG 31568 / BM 3577 / RP62A): map (Q5HN46)
- Synechocystis sp. (strain ATCC 27184 / PCC 6803 / Kazusa): slr0918 (P53579), slr0786 (P53580), sll0555 (P53581)
- Talaromyces marneffei (strain ATCC 18224 / CBS 334.59 / QM 7333) (Penicillium marneffei): PMAA_027380 (B6Q1N3), PMAA_077770 (B6QD96)
- Talaromyces stipitatus (strain ATCC 10500 / CBS 375.48 / QM 6759 / NRRL 1006) (Penicillium stipitatum): TSTA_071420 (B8LUH2), TSTA_112180 (B8M990)
- Thermococcus kodakarensis (strain ATCC BAA-918 / JCM 12380 / KOD1) (Pyrococcus kodakaraensis (strain KOD1)): map (Q5JGD1)
- Thermococcus onnurineus (strain NA1): map (B6YTG0)
- Treponema pallidum (strain DSM 117211 / Nichols): map (O83814)
- Trichophyton mentagrophytes (strain ATCC MYA-4681 / CBS 112371) (Arthroderma benhamiae): ARB_02691 (D4B2G3)
- Trichophyton verrucosum (strain HKI 0517): TRV_05431 (D4DE65)
- Uncinocarpus reesii (strain UAMH 1704) (Gymnoascus siglerae): UREG_05565 (C4JSX6)
- Verticillium alfalfae (strain VaMs.102 / ATCC MYA-4576 / FGSC 10136) (Verticillium wilt of alfalfa) (Verticillium albo-atrum): VDBG_01708 (C9SB49)
- Xenopus laevis (African clawed frog): metap1 (Q7ZWV9)
- Xenopus tropicalis (Western clawed frog) (Silurana tropicalis): metap1 (Q5I0A0)
- Yarrowia lipolytica (strain CLIB 122 / E 150) (Yeast) (Candida lipolytica): MAP2 (Q6CA79)
